Candidate Homo sapiens genes, from OCR of the figure and alias matching: XYLT1, XYLT2, B4GALT7, B3GALT6, EXTL3, EXT1, EXT2, GLCE, HS2ST1

Caption: The synthesis of the linker (initiation) to that of heparosan (polymerisation) are shown with thick black arrows. The decision step following linker synthesis is where transfer of a GalNAc by CGAT1/2 to the tetrasaccharide linker leads to CS/DS biosynthesis and of a GlcNAc by EXTL3 to HS. The modification step is in two parts. Black arrows with red disaccharides denote the canonical pathway, blue arrows and blue disaccharides the minor pathway. Enzyme abbreviations are according to UniProt
Paper: Interactions of proteins with heparan sulfate. Jonathan Mueller, et al. Essays Biochem. 2024 Dec;68(4). PMC11625861, F1
Pathway figure: The HS biosynthetic pathway
